# Nem1-Spo7 phosphatase complex
Organism: Saccharomyces cerevisiae S288C
Complex Portal accession: CPX-1787
Also called: Nem1p-Spo7p complex

Phosphatase complex with an essential role in formation of a spherical nucleus and meiotic division. Dephosphorylates PAH1 (P32567), a critical factor in coordinating phospholipid biosynthesis at the nuclear/ER membrane with nuclear growth during the cell cycle. NEM1-SPO7-mediated regulation of membrane biogenesis is required to promote mitophagy.

Gene Ontology: phosphoprotein phosphatase activity (GO:0004721); Nem1-Spo7 phosphatase complex (GO:0071595); nuclear envelope organization (GO:0006998)

Components:
1. SPO7 (Sporulation-specific protein SPO7, UniProt P18410)
2. NEM1 (Nuclear envelope morphology protein 1, UniProt P38757)

EC: 3.1.3.16
Rhea reactions: RHEA:20629, RHEA:47004
Evidence: physical interaction evidence used in manual assertion (ECO:0000353); intact:EBI-2530885